Beta-1,3-N-acetylglucosaminyltransferase lunatic fringe (gene LFNG, UniProt Q2KJ92, BMDBP00633)

Organism: Bos taurus
Type: enzyme
EC: 2.4.1.222
General function: Involved in O-fucosylpeptide 3-beta-N-acetylglucosaminy
Specific function: Glycosyltransferase that initiates the elongation of O-linked fucose residues attached to EGF-like repeats in the extracellular domain of Notch molecules. Modulates NOTCH1 activity by modifying O-fucose residues at specific EGF-like domains resulting in inhibition of NOTCH1 activation by JAG1 and enhancement of NOTCH1 activation by DLL1 via an increase in its binding to DLL1. Decreases the binding of JAG1 to NOTCH2 but not that of DLL1. Essential mediator of somite segmentation and patterning.

Associated metabolites
L-Fucose